CCT5: innate immunity interactions
Curated in InnateDB. Organism: Homo sapiens.

- ADRB2 physically associates with CCT5 (physical association). affinity chromatography technology, epithelial cell, embryonic kidney cell line, PMID 23798571